Equation: N-acetyl-alpha-D-glucosaminyl-di-trans,octa-cis-undecaprenyl diphosphate + UDP-alpha-D-glucose = beta-D-Glc-(1->3)-alpha-D-GlcNAc-di-trans,octa-cis-undecaprenyl diphosphate + UDP + H(+)
Left side:
- N-acetyl-alpha-D-glucosaminyl-di-trans,octa-cis-undecaprenyl diphosphate [N-acetyl-α-D-glucosaminyl-1-diphospho-ditrans,polycis-undecaprenol(2−)]: CHEBI:62959; formula C63H103NO12P2, charge -2; SMILES CC(=O)N[C@H]1[C@@H](OP(=O)([O-])OP(=O)([O-])OC/C=C(/C)CC/C=C(/C)CC/C=C(/C)CC/C=C(/C)CC/C=C(/C)CC/C=C(/C)CC/C=C(/C)CC/C=C(/C)CC/C=C(\C)CC/C=C(\C)CCC=C(C)C)O[C@H](CO)[C@@H](O)[C@@H]1O
- UDP-alpha-D-glucose [UDP-α-D-glucose(2−)]: CHEBI:58885; formula C15H22N2O17P2, charge -2; SMILES O=c1ccn([C@@H]2O[C@H](COP(=O)([O-])OP(=O)([O-])O[C@H]3O[C@H](CO)[C@@H](O)[C@H](O)[C@H]3O)[C@@H](O)[C@H]2O)c(=O)[nH]1
Right side:
- beta-D-Glc-(1->3)-alpha-D-GlcNAc-di-trans,octa-cis-undecaprenyl diphosphate [β-D-Glc-(1→3)-α-D-GlcNAc-diphospho-ditrans,octacis-undecaprenol(2−)]: CHEBI:73986; formula C69H113NO17P2, charge -2; SMILES CC(=O)N[C@H]1[C@@H](OP(=O)([O-])OP(=O)([O-])OC/C=C(/C)CC/C=C(/C)CC/C=C(/C)CC/C=C(/C)CC/C=C(/C)CC/C=C(/C)CC/C=C(/C)CC/C=C(/C)CC/C=C(\C)CC/C=C(\C)CCC=C(C)C)O[C@H](CO)[C@@H](O)[C@@H]1O[C@@H]1O[C@H](CO)[C@@H](O)[C@H](O)[C@H]1O
- UDP [UDP(3−)]: CHEBI:58223; formula C9H11N2O12P2, charge -3; SMILES O=c1ccn([C@@H]2O[C@H](COP(=O)([O-])OP(=O)([O-])[O-])[C@@H](O)[C@H]2O)c(=O)[nH]1
- H(+) [hydron]: CHEBI:15378; formula H, charge 1; SMILES [H+]
Reaction SMILES (left to right): CC(=O)N[C@H]1[C@@H](OP(=O)([O-])OP(=O)([O-])OC/C=C(/C)CC/C=C(/C)CC/C=C(/C)CC/C=C(/C)CC/C=C(/C)CC/C=C(/C)CC/C=C(/C)CC/C=C(/C)CC/C=C(\C)CC/C=C(\C)CCC=C(C)C)O[C@H](CO)[C@@H](O)[C@@H]1O.O=C1C=CN([C@@H]2O[C@H](COP(=O)([O-])OP(=O)([O-])O[C@H]3O[C@H](CO)[C@@H](O)[C@H](O)[C@H]3O)[C@@H](O)[C@H]2O)C(=O)N1>>CC(=O)N[C@H]1[C@@H](OP(=O)([O-])OP(=O)([O-])OC/C=C(/C)CC/C=C(/C)CC/C=C(/C)CC/C=C(/C)CC/C=C(/C)CC/C=C(/C)CC/C=C(/C)CC/C=C(/C)CC/C=C(\C)CC/C=C(\C)CCC=C(C)C)O[C@H](CO)[C@@H](O)[C@@H]1O[C@@H]1O[C@H](CO)[C@@H](O)[C@H](O)[C@H]1O.O=C1C=CN([C@@H]2O[C@H](COP(=O)([O-])OP(=O)([O-])[O-])[C@@H](O)[C@H]2O)C(=O)N1.[H+]
Status: approved, chemically balanced.

Enzymes curated in Swiss-Prot (2 proteins, 1 organisms):
- Escherichia coli: wfgD (B5L3F2; experimental; PMID:18487334); wfaP (Q077R2; experimental; PMID:18487334)

Literature: PMID:18487334

Enzyme classification: EC 2.4.1.305, UDP-Glc:alpha-D-GlcNAc-glucosaminyl-diphosphoundecaprenol beta-1,3-glucosyltransferase
Cross-references: KEGG R10434; MetaCyc RXN-14559
Rhea entry RHEA:36755.
